# Alcohol dehydrogenase 1 (ADH1, YOL086C, UniProt P00330); also called Alcohol dehydrogenase I, YADH-1

Organism: Saccharomyces cerevisiae S288C
EC: 1.1.1.1, 1.1.1.54, 1.1.1.78
Location: Cytoplasm
General function: Involved in zinc ion binding
Specific function: This isozyme preferentially catalyzes the conversion of primary unbranched alcohols to their corresponding aldehydes. Also also shows activity toward secondary alcohols

## Reactions
Ethanol + NAD <=> NADH + Acetaldehyde + hydron
2-Methylbutanal + NADH + hydron => NAD + 2-methylbutan-1-ol
NADH + Phenylacetaldehyde + hydron => NAD + 2-phenylethanol
NADH + 3-methylbutanal + hydron => NAD + isoamylol
NADH + isobutyraldehyde + hydron => NAD + isobutanol

## Pathways
Fatty acid metabolism (PW002460); Tyrosine metabolism (PW002441); Fatty acid metabolism (ec00071); Glycine, serine and threonine metabolism (ec00260); Glycolysis / Gluconeogenesis (ec00010); Tyrosine metabolism (ec00350)

## Metabolites
Acetaldehyde; NAD; Phenylacetaldehyde; NADH; Indoleacetaldehyde; NAD(+); isobutyraldehyde; 2-Methylbutanal; 3-methylbutanal; 2-methylbutan-1-ol; isoamylol; isobutanol; tryptophol; hydron; Ethanol

## Gene Ontology
Function: cation binding; metal ion binding; transition metal ion binding; oxidoreductase activity; zinc ion binding; catalytic activity; binding; ion binding
Process: oxidation reduction; metabolic process

## References
PMID 6277922, PMID 6279086, PMID 8533473, PMID 9169874, PMID 320000, PMID 6985717, PMID 7895733, PMID 7737086, PMID 12702265, PMID 15665377, PMID 17330950, PMID 17287358, PMID 17563356, PMID 18407956